Reaction: CDP (MNXM1102191) + dCDP (MNXM411) = CMP (MNXM1103302) + dCTP (MNXM360)
Mass and charge balanced.
Compounds:
- CDP (MNXM1102191; chebi:58069), C9H12N3O11P2, charge -3, SMILES NC1=NC(=O)N([C@@H]2O[C@H](COP(=O)([O-])OP(=O)([O-])[O-])[C@@H](O)[C@H]2O)C=C1
- dCDP (MNXM411; chebi:58593), C9H12N3O10P2, charge -3, SMILES NC1=NC(=O)N([C@H]2C[C@H](O)[C@@H](COP(=O)([O-])OP(=O)([O-])[O-])O2)C=C1
- CMP (MNXM1103302; chebi:60377), C9H12N3O8P, charge -2, SMILES NC1=NC(=O)N([C@@H]2O[C@H](COP(=O)([O-])[O-])[C@@H](O)[C@H]2O)C=C1
- dCTP (MNXM360; chebi:61481), C9H12N3O13P3, charge -4, SMILES NC1=NC(=O)N([C@H]2C[C@H](O)[C@@H](COP(=O)([O-])OP(=O)([O-])OP(=O)([O-])[O-])O2)C=C1

The same reaction in each source database:
- BiGG: CDP C9H12N3O11P2 + DCDP C9H12N3O10P2 = CMP C9H12N3O8P + DCTP C9H12N3O13P3
- VMH: CMP + dCTP => CDP + dCDP

Names: Cytidylate kinase (CMP,dCTP); Cytidylate kinase (CMP,dCTP),nuclear

Source identifiers: BiGG CYTK9, BiGG CYTK9n, VMH CYTK9, VMH CYTK9n
MetaNetX MNXR97060
